methoxylated aromatic compound degradation I (MetaCyc pathway; reactions matched in BKMS-react)

- methoxylated aromatic compound—corrinoid protein Co-methyltransferase (EC 2.1.1.382): a methoxylated aromatic compound + a [Co(I) methoxylated-aromatic-compound-specific corrinoid protein] = a [methyl-Co(III) methoxylated-aromatic-compound-specific corrinoid protein] + a phenol
   note: natural substrates, protein
   ids: MetaCyc RXN-22559; BRENDA BR53463
- [methyl-Co(III) methoxylated-aromatic-compound-specific corrinoid protein]—tetrahydrofolate methyltransferase (EC 2.1.1.385): [methyl-Co(III) methoxylated-aromatic-compound-specific corrinoid protein] + tetrahydrofolate = [Co(I) methoxylated-aromatic-compound-specific corrinoid protein] + 5-methyltetrahydrofolate + H+
   note: natural substrates, protein
   ids: MetaCyc RXN-22570
Gene names in square brackets are Swiss-Prot proteins with that EC number.